DDX12P (Homo sapiens): relations recorded in Comparative Toxicogenomics Database

DDX12P is affected by acrylamide [PMID 32763439]; aflatoxin B1 [PMID 27153756]; amphotericin B [PMID 28534445]; benzo[a]pyrene [PMID 27901495, 32234424]; sodium arsenite [PMID 34032870]; sunitinib [PMID 31533062]; valproic acid [PMID 29154799]; zoledronic acid [PMID 24714768].